MNXR137200: Cytochrome P450 51

Reaction: NADP(+) (MNXM5) + 4,4-dimethylcholesta-8,14,24-trienol (MNXM726168) = O2 (MNXM735438) + lanosterol (MNXM736942) + NADPH (MNXM738702)
Not balanced or not checked.

The same reaction in each source database:
- ModelSEED rxn12907 (Cytochrome P450 51; ERG11): NADPH + O2 + Lanosterol = NADP + 4,4-dimethylcholesta-8,14,24-trienol
